Pathway: gluconeogenesis
Organism: Methanothermobacter thermautotrophicus (strain ATCC 29096 / DSM 1053 / JCM 10044 / NBRC 100330 / Delta H) (Methanobacterium thermoautotrophicum)

Class: Carbohydrate biosynthesis

Member: Probable phosphoenolpyruvate synthase, gene ppsA (MTH_1118), UniProt O27190, EC 2.7.9.2
  pyruvate + ATP + H2O = phosphoenolpyruvate + AMP + phosphate + 2 H(+) [RHEA:11364]
  Cofactors: Mg(2+)
  Function: Catalyzes the phosphorylation of pyruvate to phosphoenolpyruvate.
Member: Pyruvate carboxylase subunit A, gene pycA (MTH_1917), UniProt O27939, EC 6.4.1.1
  hydrogencarbonate + pyruvate + ATP = oxaloacetate + ADP + phosphate + H(+) [RHEA:20844]
  Cofactors: Mg(2+), Mn(2+), Co(2+)
  Regulation: Inhibited by ADP and alpha-ketoglutarate.
  Function: Pyruvate carboxylase catalyzes a 2-step reaction, involving the ATP-dependent carboxylation of the covalently attached biotin in the first step and the transfer of the carboxyl group to pyruvate in the second.
Member: Triosephosphate isomerase, gene tpiA (MTH_1041), UniProt O27120, EC 5.3.1.1
  D-glyceraldehyde 3-phosphate = dihydroxyacetone phosphate [RHEA:18585]
  Location: Cytoplasm
  Function: Involved in the gluconeogenesis. Catalyzes stereospecifically the conversion of dihydroxyacetone phosphate (DHAP) to D-glyceraldehyde-3-phosphate (G3P).
  Evidence for the pathway: by sequence model
